Regulator: JUND (JunD proto-oncogene, AP-1 transcription factor subunit)
Organism: Homo sapiens
Source: CollecTRI2
Regulator class: DNA-binding transcription factor
Content: signed links from curated resources and from text mining of abstracts (ExTRI2); counts in brackets are statements of an increase or a decrease

Activated targets (115):
- CXCL6 (C-X-C motif chemokine ligand 6): ExTRI2; PMID 32467604
- C21orf91 (chromosome 21 open reading frame 91): ExTRI2; PMID 33585557
- ANGPT2 (angiopoietin 2): ExTRI2; PMID 36608637
- FGFBP1 (fibroblast growth factor binding protein 1): TRRUST, NTNU Curated; PMID 10753873
- NFE2L2 (NFE2 like bZIP transcription factor 2): ExTRI2; PMID 20300111
- IL21 (interleukin 21): CytReg (2 up, 0 down); PMID 19617351
- LRP6 (LDL receptor related protein 6): ExTRI2; PMID 29413898
- NR4A1 (nuclear receptor subfamily 4 group A member 1): ExTRI2, TFactS, NTNU Curated (8 up, 0 down); PMID 11719525, 16264271, 7969116, 10567637
- ORMDL3 (ORMDL sphingolipid biosynthesis regulator 3): ExTRI2 (2 up, 0 down); PMID 37881318
- NQO1 (NAD(P)H quinone dehydrogenase 1): ExTRI2, TRRUST, TFactS, GEREDB, NTNU Curated (2 up, 0 down); PMID 11035254
- JUND (JunD proto-oncogene, AP-1 transcription factor subunit): GOA; PMID 10523647
- NTS (neurotensin): ExTRI2, TRRUST, TFactS; PMID 7791794
- MMP9 (matrix metallopeptidase 9): ExTRI2, GEREDB, NTNU Curated (6 up, 0 down); PMID 20816750, 9136992, 27184257, 16984917, 25522777, 36608637
- FOXP3 (forkhead box P3): ExTRI2 (2 up, 0 down); PMID 27347335
- DNAJB4 (DnaJ heat shock protein family (Hsp40) member B4): ExTRI2, HTRI (2 up, 0 down); PMID 17510411, 18794131
- TXNDC9 (thioredoxin domain containing 9): ExTRI2; PMID 30382079
- RASSF10 (Ras association domain family member 10): ExTRI2, NTNU Curated (3 up, 0 down); PMID 23552700
- BGLAP (bone gamma-carboxyglutamate protein): ExTRI2, NTNU Curated (2 up, 0 down); PMID 17308994, 15563473
- CTSK (cathepsin K): ExTRI2; PMID 17897792
- SOX4 (SRY-box transcription factor 4): ExTRI2, TRRUST, NTNU Curated, DoRothEA_A (4 up, 0 down); PMID 23482931
- MMP13 (matrix metallopeptidase 13): ExTRI2, TFactS, GEREDB, NTNU Curated, DoRothEA_A (6 up, 2 down); PMID 16144844, 10779518, 14686613, 9545314, 15291758
- GCM1 (GCM transcription factor 1): ExTRI2, NTNU Curated (3 up, 0 down); PMID 22174410
- CXCL8 (C-X-C motif chemokine ligand 8): ExTRI2, CytReg (2 up, 0 down); PMID 11973337, 14686613
- LPL (lipoprotein lipase): ExTRI2; PMID 30629164
- CCL5 (C-C motif chemokine ligand 5): ExTRI2, HTRI, TRRUST, TFactS, CytReg, DoRothEA_A (2 up, 0 down); PMID 10760799, 19828633
- MYB (MYB proto-oncogene, transcription factor): ExTRI2, TRRUST, GEREDB, NTNU Curated, DoRothEA_A (10 up, 1 down); PMID 22493372, 18071306, 1527086
- IRS2 (insulin receptor substrate 2): ExTRI2; PMID 34921686
- HMOX1 (heme oxygenase 1): ExTRI2, NTNU Curated (4 up, 2 down); PMID 17204476, 20833713, 32240302
- NQO2 (N-ribosyldihydronicotinamide:quinone dehydrogenase 2): ExTRI2, HTRI, TRRUST, DoRothEA_A (2 up, 0 down); PMID 16545679
- KIF2C (kinesin family member 2C): ExTRI2; PMID 30763715
- IL11 (interleukin 11): ExTRI2, CytReg (13 up, 1 down); PMID 9488674, 20927330, 12929935, 24036113, 21931225, 19665600
- DUSP1 (dual specificity phosphatase 1): ExTRI2 (2 up, 0 down); PMID 35809838
- PRDX3 (peroxiredoxin 3): ExTRI2; PMID 30763715
- KDM5C (lysine demethylase 5C): ExTRI2; PMID 32679142
- PIM1 (Pim-1 proto-oncogene, serine/threonine kinase): ExTRI2 (2 up, 0 down); PMID 22384197
- MMP1 (matrix metallopeptidase 1): ExTRI2; PMID 8785586, 9178763
- FALEC (focally amplified lncRNA regulator of ECM1): ExTRI2 (2 up, 0 down); PMID 34203279
- NFATC1 (nuclear factor of activated T cells 1): ExTRI2 (2 up, 0 down); PMID 37535148
- PTGS2 (prostaglandin-endoperoxide synthase 2): TRRUST; PMID 9620167
- JUN (Jun proto-oncogene, AP-1 transcription factor subunit): ExTRI2, TFactS (2 up, 0 down); PMID 15256779, 21153089, 11877423
- TH (tyrosine hydroxylase): ExTRI2, TFactS, NTNU Curated (5 up, 0 down); PMID 12181441, 10657527, 9038229
- CCND1 (cyclin D1): ExTRI2, TRRUST (8 up, 1 down); PMID 20220142, 27184257, 18174238, 7559524, 19166930, 22484283, 30763715, 11106750 and 2 more
- MNDA (myeloid cell nuclear differentiation antigen): ExTRI2 (3 up, 0 down); PMID 12894219
- TERT (telomerase reverse transcriptase): ExTRI2, GEREDB, NTNU Curated (2 up, 0 down); PMID 18078517, 16135795, 24872589
- PLAUR (plasminogen activator, urokinase receptor): ExTRI2, HTRI, TRRUST, TFactS, NTNU Curated, DoRothEA_A (4 up, 0 down); PMID 11234878, 17510314, 10471035, 15040011, 8798512, 19276367
- NGF (nerve growth factor): ExTRI2; PMID 10704488
- MAPRE2 (microtubule associated protein RP/EB family member 2): ExTRI2 (3 up, 0 down); PMID 36608637
- MMP7 (matrix metallopeptidase 7): ExTRI2 (3 up, 0 down); PMID 21315773
- TGFB1 (transforming growth factor beta 1): ExTRI2, TRRUST, TFactS, CytReg, DoRothEA_A (6 up, 0 down); PMID 10843986, 16896927
- TCIRG1 (T cell immune regulator 1, ATPase H+ transporting V0 subunit a3): ExTRI2, NTNU Curated (4 up, 0 down); PMID 17419679
- BIRC3 (baculoviral IAP repeat containing 3): ExTRI2; PMID 37343247
- FOSL1 (FOS like 1, AP-1 transcription factor subunit): ExTRI2, TRRUST, TFactS, SIGNOR, DoRothEA_A (6 up, 0 down); PMID 13679379
- NOS2 (nitric oxide synthase 2): ExTRI2, TRRUST, DoRothEA_A (3 up, 0 down); PMID 12788789, 37795447, 22734893, 14686613
- CCR4 (C-C motif chemokine receptor 4): ExTRI2, TRRUST, DoRothEA_A (7 up, 0 down); PMID 22493372, 18071306, 23482931
- FTMT (ferritin mitochondrial): ExTRI2, NTNU Curated (4 up, 0 down); PMID 16007120, 17565989, 9446612
- HSD17B2 (hydroxysteroid 17-beta dehydrogenase 2): ExTRI2; PMID 11719525
- IL2 (interleukin 2): ExTRI2, CytReg; PMID 7989759, 1737937
- PENK (proenkephalin): ExTRI2, GEREDB (6 up, 0 down); PMID 1719551, 1491720, 8152431
- TMED2 (transmembrane p24 trafficking protein 2): ExTRI2; PMID 8828738
- IL1A (interleukin 1 alpha): ExTRI2; PMID 8884985
- GJA1 (gap junction protein alpha 1): ExTRI2; PMID 27220952
- CYP2C9 (cytochrome P450 family 2 subfamily C member 9): ExTRI2 (2 up, 0 down); PMID 24830941
- MYC (MYC proto-oncogene, bHLH transcription factor): ExTRI2, NTNU Curated, Pavlidis2021 (8 up, 0 down); PMID 14523011, 21835891, 30763715, 37283647, 34446068, 35932049
- SST (somatostatin): ExTRI2; PMID 10523647
- RUNX2 (RUNX family transcription factor 2): ExTRI2; PMID 15563473
- ERVFRD-1 (endogenous retrovirus group FRD member 1, envelope): ExTRI2; PMID 25781974
- PLIN5 (perilipin 5): ExTRI2; PMID 30629164
- IL5 (interleukin 5): ExTRI2, TRRUST, TFactS, CytReg (2 up, 0 down); PMID 10491186, 9234684
- TIMP1 (TIMP metallopeptidase inhibitor 1): ExTRI2, TRRUST, TFactS, NTNU Curated (13 up, 0 down); PMID 10051488, 11337499, 12525489, 15860571, 17133482, 15051730
- TNF (tumor necrosis factor): ExTRI2, CytReg (3 up, 0 down); PMID 9826775, 10449442
- SOCS1 (suppressor of cytokine signaling 1): ExTRI2; PMID 15029240
- MDM2 (MDM2 proto-oncogene): ExTRI2, TRRUST (2 up, 1 down); PMID 22493372, 18071306, 19638633
- LYPD3 (LY6/PLAUR domain containing 3): ExTRI2, GEREDB (3 up, 0 down); PMID 17278103
- SP4 (Sp4 transcription factor): ExTRI2; PMID 29522201
- BCL6 (BCL6 transcription repressor): ExTRI2, TRRUST (5 up, 1 down); PMID 22493372, 18071306, 16702165
- HDAC8 (histone deacetylase 8): ExTRI2; PMID 23482931
- NRF1 (nuclear respiratory factor 1): ExTRI2; PMID 20300111
- MAP4K5 (mitogen-activated protein kinase kinase kinase kinase 5): ExTRI2; PMID 23482931
- PES1 (pescadillo ribosomal biogenesis factor 1): ExTRI2, NTNU Curated (2 up, 0 down); PMID 22860098
- ITGAX (integrin subunit alpha X): ExTRI2, GEREDB, NTNU Curated (2 up, 0 down); PMID 12576324, 22990073
- RPS6KA2 (ribosomal protein S6 kinase A2): ExTRI2; PMID 31937753
- CYBB (cytochrome b-245 beta chain): ExTRI2; PMID 18182393
- IL6 (interleukin 6): ExTRI2, TRRUST, TFactS, CytReg, GEREDB, DoRothEA_A (11 up, 3 down); PMID 11337499, 24676671, 10037779, 11886848, 12727841, 10212284, 21734453
- SPP1 (secreted phosphoprotein 1): TFactS; PMID 20587945, 21467818, 21276840, 20965237
- TNFSF10 (TNF superfamily member 10): ExTRI2, NTNU Curated (3 up, 0 down); PMID 18644981
- SERPINE1 (serpin family E member 1): ExTRI2, NTNU Curated (2 up, 0 down); PMID 20351105, 10477732
- SAT1 (spermidine/spermine N1-acetyltransferase 1): ExTRI2, HTRI, NTNU Curated (5 up, 0 down); PMID 20460526, 24647988
- TP53BP1 (tumor protein p53 binding protein 1): ExTRI2 (2 up, 0 down); PMID 11007452
- H2AX (H2A.X variant histone): ExTRI2; PMID 27006338
- CDKN1A (cyclin dependent kinase inhibitor 1A): ExTRI2, TRRUST, TFactS, NTNU Curated (5 up, 1 down); PMID 10506225, 12198703, 30763715
- PGF (placental growth factor): ExTRI2; PMID 20351105
- AGT (angiotensinogen): ExTRI2, NTNU Curated (5 up, 0 down); PMID 19211927
- CD2AP (CD2 associated protein): ExTRI2, NTNU Curated (3 up, 0 down); PMID 19095050
- MET (MET proto-oncogene, receptor tyrosine kinase): ExTRI2; PMID 11053448
- AKR1B10 (aldo-keto reductase family 1 member B10): ExTRI2; PMID 22329800
- GAST (gastrin): ExTRI2, TRRUST (4 up, 0 down); PMID 21852362, 22766853
- FN1 (fibronectin 1): ExTRI2; PMID 8700540
- NOX4 (NADPH oxidase 4): ExTRI2; PMID 18182393
- TUBB4A (tubulin beta 4A class IVa): ExTRI2 (2 up, 0 down); PMID 25649943
- PPARG (peroxisome proliferator activated receptor gamma): ExTRI2 (2 up, 0 down); PMID 30629164
- IBSP (integrin binding sialoprotein): ExTRI2, NTNU Curated (3 up, 0 down); PMID 22492284, 18088579, 23266625, 21276840
- RELB (RELB proto-oncogene, NF-kB subunit): ExTRI2; PMID 17446175
- PEA15 (proliferation and apoptosis adaptor protein 15): ExTRI2; PMID 30763715
- IVL (involucrin): ExTRI2, HTRI, TRRUST, TFactS, GEREDB, NTNU Curated, DoRothEA_A (6 up, 0 down); PMID 10816578, 7759510, 11254751, 17205062, 17882273, 28266648
- JUNB (JunB proto-oncogene, AP-1 transcription factor subunit): NTNU Curated; PMID 1738590
- F3 (coagulation factor III, tissue factor): ExTRI2, TRRUST, TFactS, GEREDB, NTNU Curated (2 up, 2 down); PMID 11057875, 7547979, 19276240, 22771387
- AZI2 (5-azacytidine induced 2): ExTRI2; PMID 23482931
- LINC00976 (long independently transcribed non-coding RNA 976): ExTRI2 (2 up, 0 down); PMID 36400758
- DBH (dopamine beta-hydroxylase): ExTRI2, GEREDB; PMID 9727025
- ECM1 (extracellular matrix protein 1): ExTRI2 (2 up, 0 down); PMID 34203279
- PRL (prolactin): ExTRI2 (2 up, 0 down); PMID 8065334, 17024155
- LILRB1 (leukocyte immunoglobulin like receptor B1): ExTRI2, NTNU Curated (3 up, 0 down); PMID 24038602
- FTH1 (ferritin heavy chain 1): ExTRI2 (4 up, 0 down); PMID 16007120
- PLAU (plasminogen activator, urokinase): ExTRI2, TFactS, GEREDB (4 up, 0 down); PMID 8547215, 10454570, 9880324
- ICAM1 (intercellular adhesion molecule 1): ExTRI2; PMID 29104780

Repressed targets (34):
- GCLC (glutamate-cysteine ligase catalytic subunit): ExTRI2, TRRUST; PMID 16054171, 9175757
- RPS25 (ribosomal protein S25): ExTRI2; PMID 28260789
- SIRT3 (sirtuin 3): ExTRI2 (0 up, 3 down); PMID 31858519
- TP53 (tumor protein p53): ExTRI2; PMID 16129800
- RHOH (ras homolog family member H): ExTRI2, HTRI, NTNU Curated (0 up, 5 down); PMID 21473742
- IL3 (interleukin 3): TRRUST, TFactS, CytReg, DoRothEA_A (1 up, 1 down); PMID 8704203, 8228815
- CXCL12 (C-X-C motif chemokine ligand 12): ExTRI2; PMID 21640331
- SOD2 (superoxide dismutase 2): ExTRI2; PMID 26941203
- ELAVL1 (ELAV like RNA binding protein 1): ExTRI2 (1 up, 1 down); PMID 27733365
- CXCR4 (C-X-C motif chemokine receptor 4): ExTRI2; PMID 21640331
- CDK2 (cyclin dependent kinase 2): ExTRI2, GEREDB (1 up, 1 down); PMID 17253961, 30763715
- TJP1 (tight junction protein 1): ExTRI2, NTNU Curated (0 up, 8 down); PMID 18562690, 34316331
- NPPA (natriuretic peptide A): ExTRI2, NTNU Curated (1 up, 2 down); PMID 16690042
- ITGB3 (integrin subunit beta 3): TRRUST, DoRothEA_A (0 up, 2 down); PMID 23319049
- FOS (Fos proto-oncogene, AP-1 transcription factor subunit): ExTRI2; PMID 11325519
- TBX21 (T-box transcription factor 21): ExTRI2; PMID 15029240
- RCAN2 (regulator of calcineurin 2): ExTRI2 (0 up, 4 down); PMID 37535148
- IL23A (interleukin 23 subunit alpha): ExTRI2; PMID 11106750
- IL1B (interleukin 1 beta): ExTRI2 (0 up, 4 down); PMID 23398888, 30626291
- FOSB (FosB proto-oncogene, AP-1 transcription factor subunit): ExTRI2; PMID 26446228
- CDK4 (cyclin dependent kinase 4): ExTRI2, NTNU Curated (0 up, 19 down); PMID 17253961, 20181929
- CKM (creatine kinase, M-type): ExTRI2; PMID 1313772
- GADD45A (growth arrest and DNA damage inducible alpha): ExTRI2, HTRI, TRRUST, NTNU Curated, DoRothEA_A (3 up, 1 down); PMID 17084916, 21734453
- TGFA (transforming growth factor alpha): ExTRI2; PMID 12975469
- CASP3 (caspase 3): ExTRI2 (1 up, 1 down); PMID 12082101, 17531086
- VEGFA (vascular endothelial growth factor A): ExTRI2 (1 up, 3 down); PMID 21640331, 36608637, 16129800
- CYP19A1 (cytochrome P450 family 19 subfamily A member 1): ExTRI2, NTNU Curated (6 up, 3 down); PMID 21393445
- BDNF (brain derived neurotrophic factor): ExTRI2; PMID 29522201
- ITGAV (integrin subunit alpha V): TRRUST, DoRothEA_A (0 up, 2 down); PMID 23319049
- HIF1A (hypoxia inducible factor 1 subunit alpha): ExTRI2; PMID 21640331
- POMC (proopiomelanocortin): ExTRI2; PMID 11325519
- PBK (PDZ binding kinase): ExTRI2; PMID 33821572
- APOC3 (apolipoprotein C3): ExTRI2, GEREDB (0 up, 2 down); PMID 9760243
- BAX (BCL2 associated X, apoptosis regulator): ExTRI2; PMID 16129800

Targets with no sign in the literature, given a positive sign by the database's default rules (34):
- CLU (clusterin): ExTRI2, HTRI, TRRUST, DoRothEA_A; PMID 10406964
- PADI3 (peptidyl arginine deiminase 3): ExTRI2; PMID 18952102
- GCLM (glutamate-cysteine ligase modifier subunit): HTRI; PMID 10441483
- STAR (steroidogenic acute regulatory protein): ExTRI2; PMID 14673133
- IL4 (interleukin 4): TFactS
- MUC5B (mucin 5B, oligomeric mucus/gel-forming): ExTRI2, TFactS; PMID 32441484
- GTF2E1 (general transcription factor IIE subunit 1): ExTRI2; PMID 24885447
- SFTPD (surfactant protein D): TRRUST, TFactS; PMID 10915785
- PRLR (prolactin receptor): ExTRI2; PMID 9717847
- TLR1 (toll like receptor 1): ExTRI2, NTNU Curated; PMID 17664270
- MEN1 (menin 1): ExTRI2; PMID 10940682, 22327296
- VGF (VGF nerve growth factor inducible): TFactS
- DCTN6 (dynactin subunit 6): ExTRI2; PMID 18454173
- DEFB1 (defensin beta 1): ExTRI2; PMID 31994826
- LORICRIN (loricrin cornified envelope precursor protein): GEREDB; PMID 20184865
- CNTN1 (contactin 1): TFactS
- USP6 (ubiquitin specific peptidase 6): ExTRI2; PMID 9651321
- NR3C1 (nuclear receptor subfamily 3 group C member 1): ExTRI2; PMID 21559668, 21153089
- CD40LG (CD40 ligand): HTRI, TRRUST, TFactS, DoRothEA_A; PMID 11160303
- AANAT (aralkylamine N-acetyltransferase): ExTRI2; PMID 10987819
- LHX8 (LIM homeobox 8): TFactS
- AQP2 (aquaporin 2): ExTRI2; PMID 28298358
- BCL2 (BCL2 apoptosis regulator): ExTRI2; PMID 28589371
- VIP (vasoactive intestinal peptide): TFactS
- PLAT (plasminogen activator, tissue type): TRRUST, TFactS; PMID 9851700
- DICER1 (dicer 1, ribonuclease III): ExTRI2; PMID 26849145
- GNRHR (gonadotropin releasing hormone receptor): ExTRI2; PMID 12586760
- ERBB2 (erb-b2 receptor tyrosine kinase 2): TRRUST; PMID 10698518
- FOXA1 (forkhead box A1): ExTRI2; PMID 25071007
- MMP12 (matrix metallopeptidase 12): HTRI; PMID 12622720
- CSTA (cystatin A): HTRI, TRRUST, DoRothEA_A; PMID 9651321
- PTN (pleiotrophin): ExTRI2; PMID 16199533
- SPRR1B (small proline rich protein 1B): ExTRI2; PMID 11313996
- PBX4 (PBX homeobox 4): ExTRI2; PMID 35261789
